Organism: Nitrosomonas eutropha (strain DSM 101675 / C91 / Nm57)

Sub-pathway: (R)-lactate from methylglyoxal
Step 2 of 2: Hydroxyacylglutathione hydrolase, gene gloB (Neut_2178), UniProt Q0AE32, EC 3.1.2.6
  an S-(2-hydroxyacyl)glutathione + H2O = a 2-hydroxy carboxylate + glutathione + H(+) [RHEA:21864]
  Cofactors: Zn(2+)
  Function: Thiolesterase that catalyzes the hydrolysis of S-D-lactoyl-glutathione to form glutathione and D-lactic acid.
  Evidence for the pathway: by sequence model

Pathway: methylglyoxal degradation (secondary metabolite metabolism) in Nitrosomonas eutropha (strain DSM 101675 / C91 / Nm57).
